Organism: Escherichia coli K-12 MG1655
Location: Cell inner membrane; Multi-pass membrane protein
General function: Involved in transporter activity
Specific function: Specific function unknown

## Metabolites
Purine

## Gene Ontology
Component: cell part; membrane
Function: transporter activity
Process: establishment of localization; transmembrane transport; transport

## References
PMID 9278503, PMID 10601204, PMID 15919996, PMID 16738553

Protein: Putative purine permease ybbY (ybbY, b0513, UniProt P77328)